Curated chemical-gene interactions, Comparative Toxicogenomics Database
Organism: Macaca mulatta

Interactions in context:
- UGT2B9*2 protein results in increased glucuronidation of the compound (PMID 15130782)

Effects on cell and tissue processes:
- Dronabinol promotes the reaction [[the compound results in increased response to organic substance] inhibits the reaction [3-(2-hydroxy-4-(1,1-dimethylheptyl)phenyl)-4-(3-hydroxypropyl)cyclohexanol results in decreased behavioral response to pain]], in Tail (PMID 26937020)
- Dronabinol promotes the reaction [[the compound results in increased response to organic substance] inhibits the reaction [(3R)-((2,3-dihydro-5-methyl-3-((4-morpholinyl)methyl)pyrrolo-(1,2,3-de)-1,4-benzoxazin-6-yl)(1-naphthalenyl))methanone results in decreased behavioral response to pain]], in Tail (PMID 26937020)
- Dronabinol promotes the reaction [[the compound results in increased response to organic substance] inhibits the reaction [the compound results in decreased behavioral response to pain]], in Tail (PMID 26937020)
- [[the compound co-treated with Dronabinol] results in increased response to organic substance] inhibits the reaction [3-(2-hydroxy-4-(1,1-dimethylheptyl)phenyl)-4-(3-hydroxypropyl)cyclohexanol results in decreased behavioral response to pain], in Tail (PMID 26937020)
- [[the compound co-treated with Dronabinol] results in increased response to organic substance] inhibits the reaction [(3R)-((2,3-dihydro-5-methyl-3-((4-morpholinyl)methyl)pyrrolo-(1,2,3-de)-1,4-benzoxazin-6-yl)(1-naphthalenyl))methanone results in decreased behavioral response to pain], in Tail (PMID 26937020)
- [[the compound co-treated with Dronabinol] results in increased response to organic substance] inhibits the reaction [the compound results in decreased behavioral response to pain], in Tail (PMID 26937020)
- the compound results in decreased behavioral response to pain (PMID 26937020)
- [the compound results in increased response to organic substance] inhibits the reaction [3-(2-hydroxy-4-(1,1-dimethylheptyl)phenyl)-4-(3-hydroxypropyl)cyclohexanol results in decreased behavioral response to pain], in Tail (PMID 26937020)
- [the compound results in increased response to organic substance] inhibits the reaction [(3R)-((2,3-dihydro-5-methyl-3-((4-morpholinyl)methyl)pyrrolo-(1,2,3-de)-1,4-benzoxazin-6-yl)(1-naphthalenyl))methanone results in decreased behavioral response to pain], in Tail (PMID 26937020)
- [the compound results in increased response to organic substance] inhibits the reaction [the compound results in decreased behavioral response to pain], in Tail (PMID 26937020)
- [the compound co-treated with Dronabinol] results in decreased multicellular organismal movement (PMID 26937020)
- the compound results in decreased multicellular organismal movement (PMID 26937020)
- [the compound co-treated with Dronabinol] results in increased negative regulation of heart rate, in Heart (PMID 26937020)
- the compound results in increased negative regulation of heart rate, in Heart (PMID 26937020)
- the compound results in increased negative regulation of respiratory gaseous exchange, in Lung (PMID 29807027)
- Dronabinol promotes the reaction [the compound results in increased response to organic substance] (PMID 26937020)
- [the compound co-treated with Dronabinol] results in increased response to organic substance (PMID 26937020)
- the compound results in increased response to organic substance (PMID 26937020)
- 3-(2-hydroxy-4-(1,1-dimethylheptyl)phenyl)-4-(3-hydroxypropyl)cyclohexanol promotes the reaction [the compound results in decreased response to pain] (PMID 29807027)
- Dronabinol promotes the reaction [the compound results in decreased response to pain] (PMID 29807027)
- the compound results in decreased response to pain (PMID 29807027)
- [the compound co-treated with Dronabinol] results in decreased temperature homeostasis, in Body Regions (PMID 26937020)

Compound: Morphine (MeSH D009020)
